Ap3b1 PMID:12777251
GO-CAM causal activity model. Organism: Mus musculus.
Gene products: Ap3b1, Hps1

Activities:
1. activity of Ap3b1 [genetic interaction: PMID 12777251]
   is causally upstream of or within cell morphogenesis [genetic interaction: PMID 12777251]

2. activity of Ap3b1 [genetic interaction: PMID 12777251]
   is causally upstream of or within lung morphogenesis [genetic interaction: PMID 12777251]

3. activity of Ap3b1 [genetic interaction: PMID 12777251]
   is causally upstream of or within lung development [genetic interaction: PMID 12777251]

4. activity of Hps1 [genetic interaction: PMID 12777251]
   is causally upstream of or within lung development [genetic interaction: PMID 12777251]

5. activity of Hps1 [genetic interaction: PMID 12777251]
   is causally upstream of or within cell morphogenesis [genetic interaction: PMID 12777251]

6. activity of Hps1 [genetic interaction: PMID 12777251]
   is causally upstream of or within lung morphogenesis [genetic interaction: PMID 12777251]

7. activity of Ap3b1 [genetic interaction: PMID 12777251]
   is causally upstream of or within inflammatory response [genetic interaction: PMID 12777251]

8. activity of Hps1 [genetic interaction: PMID 12777251]
   is causally upstream of or within inflammatory response [genetic interaction: PMID 12777251]

9. activity of Ap3b1 [genetic interaction: PMID 12777251]
   is causally upstream of or within respiratory system process [genetic interaction: PMID 12777251]

10. activity of Hps1 [genetic interaction: PMID 12777251]
   is causally upstream of or within respiratory system process [genetic interaction: PMID 12777251]